Piga (MGI:MGI:99461)
GO-CAM causal activity model. Organism: Mus musculus.

Annotated activities:
- Piga acts causally upstream of or within cellular response to leukemia inhibitory factor [PMID 20439489]
- Piga acts causally upstream of or within GPI anchor biosynthetic process [PMID 8611683]